Cdc16 (MGI:MGI:1917207)
GO-CAM causal activity model. Organism: Mus musculus.

Annotated activities:
- Cdc16 has protein binding; input Ppargc1a [physical interaction: PMID 14744933]
Other statements:
- Cdc16 (located in centrosome) [sequence orthology: GO_REF:0000008]
- Cdc16 (located in mitotic spindle) [sequence orthology: GO_REF:0000008]
- Cdc16 (located in nucleus) [direct assay: PMID 14744933]